MNXR168454: reaction in the MetaNetX namespace

Reaction: H(+) (MNXM1) + 1-O-alkyl-2-acyl-sn-glycero-3-phosphate (MNXM32703) + ADP (MNXM40333) = ATP (MNXM3) + 1-O-alkyl-2-acyl-sn-glycerol (MNXM741340)
Mass and charge balanced.

The same reaction in each source database:
- Rhea 44072: 1-O-alkyl-2-acyl-sn-glycerol + ATP = 1-O-alkyl-2-acyl-sn-glycero-3-phosphate + ADP + H(+)
